Organism: Homo sapiens
Category: Drug Action

Compounds and other labels in the diagram
Terlipressin

Pathway: Terlipressin Drug Metabolism Action Pathway (SMP0143844, PW145512)